An enzyme class
Reactions measured:
- n Glucose + (1,4-alpha-D-Glucosyl)n <-> n Maltose
- 2 Maltotriose <-> D-Glucose + Maltopentaose
- 2 Maltotetraose <-> D-Glucose + Maltoheptaose
- Maltotetraose + Maltopentaose <-> D-Glucose + Malto-oligosaccharide
- 2 Maltohexaose <-> D-Glucose + Malto-oligosaccharide
- 2 Maltoheptaose <-> D-Glucose + Malto-oligosaccharide

EC 2.4.1.25, 4-alpha-glucanotransferase (SABIO-RK enzyme)
Other names: (1->4)-alpha-D-glucan:(1->4)-alpha-D-glucan 4-alpha-D-glycosyltransferase; disproportionating enzyme; dextrin glycosyltransferase; D-enzyme; debranching enzyme maltodextrin glycosyltransferase; amylomaltase; dextrin transglycosylase; 1,4-alpha-D-glucan:1,4-alpha-D-glucan 4-alpha-D-glycosyltransferase
Class: Transferases > Glycosyltransferases > Hexosyltransferases